Curated chemical-gene interactions, Comparative Toxicogenomics Database
Organism: Danio rerio

Effects on cell and tissue processes:
- the compound results in increased chemosensory behavior (PMID 29499247)
- the compound results in increased positive regulation of locomotion involved in locomotory behavior (PMID 29499247)

Compound: 3-hydroxyflavone (MeSH C041477)
